Drug: Bepridil (INN)
KEGG drug D07520
Also called: Bepadin (TN)

[Properties]
* Formula: C24H34N2O
* Exact mass: 366.2671
* Mol weight: 366.54

[Efficacy]
* Antiarrhythmic, Vasodilator (coronary), Calcium channel blocker, Sodium channel blocker, Potassium channel blocker

[Targets]
* CACNA1-L
* CACNA1-T
* KCNH2
* KCNQ1
* KCNA5
* KCND3
* KCNJ3
* KCNJ5
* KCNJ8
* KCNJ11
* KCNJ12
* ATP1A

[Pathways of the targets]
* MAPK signaling pathway (hsa04010)
* Calcium signaling pathway (hsa04020)
* cGMP-PKG signaling pathway (hsa04022)
* cAMP signaling pathway (hsa04024)
* Cardiac muscle contraction (hsa04260)
* Vascular smooth muscle contraction (hsa04270)

[Metabolism]
* Enzyme: CYP2D6, CYP2C9, CYP3A4

[Interactions]
* CYP inhibition: CYP2D6

[Class]
* Cardiovascular agent
* DG01575  Calcium channel blocker
* DG01496  Calcium channel L type blocker
* DG01653  Antiarrhythmics
* DG01807  Phenylalkylamine derivative
* Metabolizing enzyme substrate
* DG01642  CYP2C9 substrate
* DG01644  CYP2D6 substrate
* DG01633  CYP3A/CYP3A4 substrate
* DG02913  CYP3A4 substrate
* Metabolizing enzyme inhibitor
* DG01645  CYP2D6 inhibitor

[Classification]
* Anatomical Therapeutic Chemical (ATC) classification > C CARDIOVASCULAR SYSTEM > C08 CALCIUM CHANNEL BLOCKERS > C08E NON-SELECTIVE CALCIUM CHANNEL BLOCKERS > C08EA Phenylalkylamine derivatives > C08EA02 Bepridil
* Drug groups > Cardiovascular agent > DG01575  Calcium channel blocker > DG01496  Calcium channel L type blocker > DG00333  Bepridil
* Drug groups > Cardiovascular agent > DG01653  Antiarrhythmics > DG01807  Phenylalkylamine derivative > DG00333  Bepridil
* Drug groups > Metabolizing enzyme substrate > DG01642  CYP2C9 substrate > DG00333  Bepridil
* Drug groups > Metabolizing enzyme substrate > DG01644  CYP2D6 substrate > DG00333  Bepridil
* Drug groups > Metabolizing enzyme substrate > DG01633  CYP3A/CYP3A4 substrate > DG02913  CYP3A4 substrate > DG00333  Bepridil
* Drug groups > Metabolizing enzyme inhibitor > DG01645  CYP2D6 inhibitor > DG00333  Bepridil
* Target-based classification of drugs > Ion channels > Voltage-gated ion channels > Calcium channels > CACNA1-T
* Target-based classification of drugs > Ion channels > Voltage-gated ion channels > Calcium channels > CACNA1-L
* Target-based classification of drugs > Ion channels > Voltage-gated ion channels > Potassium channels > KCNA5
* Target-based classification of drugs > Ion channels > Voltage-gated ion channels > Potassium channels > KCND3
* Target-based classification of drugs > Ion channels > Voltage-gated ion channels > Potassium channels > KCNH2
* Target-based classification of drugs > Ion channels > Voltage-gated ion channels > Potassium channels > KCNQ1
* Target-based classification of drugs > Ion channels > Voltage-gated ion channels > Inward rectifier channels (Kir) > KCNJ3
* Target-based classification of drugs > Ion channels > Voltage-gated ion channels > Inward rectifier channels (Kir) > KCNJ5
* Target-based classification of drugs > Ion channels > Voltage-gated ion channels > Inward rectifier channels (Kir) > KCNJ8
* Target-based classification of drugs > Ion channels > Voltage-gated ion channels > Inward rectifier channels (Kir) > KCNJ11
* Target-based classification of drugs > Ion channels > Voltage-gated ion channels > Inward rectifier channels (Kir) > KCNJ12
* Target-based classification of drugs > Enzymes > Hydrolases (EC3) > ATPase > ATP1A
* Drug metabolizing enzymes and transporters [br08309.html] > Drug metabolizing enzymes

[Comment]
* Same as: C06847
* ATC code: C08EA02
* Chemical structure group: DG00333
* Product (DG00333): D00631<JP>

[Cross-references]
* CAS: 64706-54-3
* PubChem: 51091843
* ChEBI: 3061
* LigandBox: D07520
* J-GLOBAL: J19.767J
